Automatic matches of the figure's words to Homo sapiens gene names (unchecked): FADD, DAXX, TRAF2, TRADD, BID, DIABLO, HTRA2

Caption: Genes associated with apoptosis showing differential expression are highlighted in colour. Colour intensity indicates the degree of upregulation (red) or downregulation relative to the control MDM. Grey shading indicates genes that were not differentially expressed; white shading represents genes in the pathway not represented on the microarray.
Paper: Global Gene Expression and Systems Biology Analysis of Bovine Monocyte-Derived Macrophages in Response to In Vitro Challenge with Mycobacterium bovis . David A. Magee, et al. PLoS One. 2012;7(2):e32034. PMC3284544, Figure 5
Pathway figure: Global Gene Expression and Systems Biology Analysis of Bovine Monocyte-Derived Macrophages in Response to In Vitro Challenge with Mycobacterium bovis
